NAD(+) biosynthesis in Methanoregula boonei (strain DSM 21154 / JCM 14090 / 6A8)

Class: Cofactor biosynthesis

Sub-pathway: NAD(+) from deamido-NAD(+) (ammonia route)
Step 1 of 1: NH(3)-dependent NAD(+) synthetase, gene nadE (Mboo_2324), UniProt A7IAS7, EC 6.3.1.5
  deamido-NAD(+) + NH4(+) + ATP = AMP + diphosphate + NAD(+) + H(+) [RHEA:21188]
  Function: Catalyzes the ATP-dependent amidation of deamido-NAD to form NAD. Uses ammonia as a nitrogen source.
  Evidence for the pathway: by sequence model

Sub-pathway: NAD(+) from nicotinamide D-ribonucleotide
Step 1 of 1: Nicotinamide-nucleotide adenylyltransferase, gene Mboo_1731, UniProt A7I937, EC 2.7.7.1
  beta-nicotinamide D-ribonucleotide + ATP + H(+) = diphosphate + NAD(+) [RHEA:21360]
  Location: Cytoplasm
  Evidence for the pathway: by sequence model

Sub-pathway: quinolinate from iminoaspartate
Step 1 of 1: Quinolinate synthase, gene nadA (Mboo_2119), UniProt A7IA72, EC 2.5.1.72
  iminosuccinate + dihydroxyacetone phosphate => quinolinate + phosphate + 2 H2O + H(+) [RHEA:25888]
  Cofactors: [4Fe-4S] cluster
  Location: Cytoplasm
  Function: Catalyzes the condensation of iminoaspartate with dihydroxyacetone phosphate to form quinolinate.
  Evidence for the pathway: by sequence model
